urdamycin A biosynthetic gene cluster from Streptomyces fradiae (MIBiG BGC0000276)

Organism: Streptomyces fradiae (NCBI taxon 1906)
Biosynthetic class: PKS, Type II; saccharide, hybrid/tailoring (glycosyltransferase AAF00209.1 (evidence: Knock-out construct); glycosyltransferase urdGT1a (evidence: Knock-out construct); glycosyltransferase urdGT1b (evidence: Knock-out construct); glycosyltransferase urdGT1c; sugar subcluster AAF72551.1; sugar subcluster AAF72549.1, AAF72550.1, AAF00208.1; sugar subcluster AAF72551.1; sugar subcluster AAF72549.1, AAF72550.1, AAF00208.1)
Locus: AF164961.1. Evidence linking the locus to the compound: Knock-out studies
Annotation: completeness partial, quality questionable, entry retired (Retired in the 2.0 release for unknown reasons).

Compounds
- urdamycin A: C43H56O17, 844.3518 Da; SMILES C[C@@H]1O[C@H](CC[C@@H]1O)O[C@]12C(=O)C[C@](C)(O)C[C@@]1(O)C=CC1=C2C(=O)c2ccc([C@H]3C[C@@H](O[C@H]4CC[C@H](O[C@H]5C[C@@H](O)[C@H](O)[C@@H](C)O5)[C@H](C)O4)[C@H](O)[C@@H](C)O3)c(O)c2C1=O; bioactivity: antibacterial, cytotoxic, inhibitor (inhibits protein sumoylation); database ids chebi:32279

Annotated genes
- urdGT1a (AAF00214.1). role: tailoring (shown by knock-out; heterologous expression)
- urdGT1c (AAF00217.1). role: tailoring (shown by heterologous expression; other in vivo study)
- urdGT1b (AAF00215.1). role: tailoring (shown by heterologous expression; other in vivo study)

References: PMID 3818439, PMID 2925521, PMID 2753820, PMID 7592377, PMID 10658661, PMID 10662691, PMID 11094336, PMID 11410375, PMID 11927254, PMID 12022840, PMID 12512084, PMID 12696864, PMID 17434221, PMID 17640665, PMID 3839784, PMID 19265871